RHEA:57348: 3-hydroxy-4-methyl-L-kynurenine + H2O = 3-hydroxy-4-methylanthranilate + L-alanine + H(+)

Left side:
- 3-hydroxy-4-methyl-L-kynurenine [3-hydroxy-4-methyl-L-kynurenine zwitterion]: CHEBI:141609; formula C11H14N2O4, charge 0; SMILES Cc1ccc(C(=O)C[C@H]([NH3+])C(=O)[O-])c(N)c1O
- H2O [water]: CHEBI:15377; formula H2O, charge 0; SMILES O
Right side:
- 3-hydroxy-4-methylanthranilate: CHEBI:36558; formula C8H8NO3, charge -1; SMILES Cc1ccc(C(=O)[O-])c(N)c1O
- L-alanine [L-alanine zwitterion]: CHEBI:57972; formula C3H7NO2, charge 0; SMILES C[C@H]([NH3+])C(=O)[O-]
- H(+) [hydron]: CHEBI:15378; formula H, charge 1; SMILES [H+]
Reaction SMILES (left to right): CC1=CC=C(C(=O)C[C@H]([NH3+])C(=O)[O-])C(N)=C1O.[H]O[H]>>CC1=CC=C(C(=O)[O-])C(N)=C1O.C[C@H]([NH3+])C(=O)[O-].[H+]
Status: approved, chemically balanced.
Cross-references: MetaCyc RXN-17500

Literature: PMID:21612226
